Reaction: Deoxydesulfoglucohirsutin (MNXM10454) + 3'-phosphoadenylyl sulfate (MNXM1104555) = adenosine 3',5'-bisphosphate (MNXM1103458) + H(+) (MNXM1) + 8-(methylsulfanyl)octyl-glucosinolate (MNXM726223)
Mass and charge balanced.
Compounds:
- Deoxydesulfoglucohirsutin (MNXM10454; chebi:182620), C16H31NO6S2, charge 0, SMILES CSCCCCCCCC/C(=N/O)S[C@@H]1O[C@H](CO)[C@@H](O)[C@H](O)[C@H]1O
- 3'-phosphoadenylyl sulfate (MNXM1104555; chebi:58339), C10H11N5O13P2S, charge -4, SMILES NC1=NC=NC2=C1N=CN2[C@@H]1O[C@H](COP(=O)([O-])OS(=O)(=O)[O-])[C@@H](OP(=O)([O-])[O-])[C@H]1O
- adenosine 3',5'-bisphosphate (MNXM1103458; chebi:58343), C10H11N5O10P2, charge -4, SMILES NC1=NC=NC2=C1N=CN2[C@@H]1O[C@H](COP(=O)([O-])[O-])[C@@H](OP(=O)([O-])[O-])[C@H]1O
- H(+) (MNXM1; mnx:PROTON), H, charge 1, SMILES [H+]
- 8-(methylsulfanyl)octyl-glucosinolate (MNXM726223; metacycM:CPDQT-300), C16H30NO9S3, charge -1, SMILES CSCCCCCCCC/C(=N/OS(=O)(=O)[O-])S[C@@H]1O[C@H](CO)[C@@H](O)[C@H](O)[C@H]1O

The same reaction in each source database:
- MetaCyc: 3'-phosphoadenylyl-sulfate + 8-(methylsulfanyl)octyl-desulfoglucosinolate => adenosine 3',5'-bisphosphate + H+ + 8-(methylsulfanyl)octyl-glucosinolate
- ModelSEED: 3-phosphoadenylylsulfate + 8-methylthiooctyldesulfoglucosinolate = Adenosine 3-5-bisphosphate + H+ + 8-Methylthiooctyl glucosinolate

Names: RXNQT-4333.c; aliphatic desulfoglucosinolate sulfotransferase
EC numbers: 2.8.2.-; 2.8.2.38 (aliphatic desulfoglucosinolate sulfotransferase)
Source identifiers: MetaCyc RXNQT-4333, ModelSEED rxn27059
MetaNetX MNXR123844
